Pathway figure: Dysfunctional pathways of miR-15a and miR-24-1
Paper: Investigation of miRNA and mRNA Co-expression Network in Ependymoma. Feili Liu, et al. Front Bioeng Biotechnol. 2020;8:177. PMC7096354, F4
Automatic matches of the figure's words to Homo sapiens gene names (unchecked): CYP11B1, KRT33B, RUNX1T1, SIK1, MLANA, SFRP5

Caption: The dysfunctional pathways of miR-15a and miR-24-1. (A) The dysfunctional pathways of miR-15a. The miR-15a targeted CYP11B1, KRT33B, RUNX1T1, and SIK1. CYP11B1 and KRT33B were involved in the estrogen biosynthesis signaling pathway and RUNX1T1 and SIK1 were involved in pathways in cancer and tumor suppression process. (B) The dysfunctional pathways of miR-24-1. The miR-24-1 targeted MAP3K4, MLANA, and SFRP5 which participated in the MAPK signaling pathway, NF-kappaB Signaling pathway, and WNT signaling pathway, respectively.
